MNXR196876: reaction in the MetaNetX namespace

Reaction: 3a-(2-amino-2-carboxyethyl)-4,5-dioxo-4,5,6,7,8,9-hexahydroquinoline-7,9-dicarboxylate + Acceptor = a reduced two electron carrier + 6-(2-amino-2-carboxyethyl)-7,8-dioxo-1,2,3,4,7,8-hexahydroquinoline-2,4-dicarboxylate
Not balanced or not checked.

The same reaction in each source database:
- ModelSEED rxn42117: Acceptor + 3a-(2-amino-2-carboxyethyl)-4,5-dioxo-4,5,6,7,8,9-hexahydroquinoline-7,9-dicarboxylate = 6-(2-Amino-2-carboxyethyl)-7,8-dioxo-1,2,3,4,7,8-hexahydroquinoline- 2,4-dicarboxylate + Donor-H2
